Photosynthesis in Populus euphratica (Euphrates poplar)

Class: Energy metabolism

Member: Ferredoxin--NADP reductase, chloroplastic, gene PETH, UniProt P84981, EC 1.18.1.2
  2 reduced [2Fe-2S]-[ferredoxin] + NADP(+) + H(+) = 2 oxidized [2Fe-2S]-[ferredoxin] + NADPH [RHEA:20125]
  Cofactors: FAD
  Location: Plastid, chloroplast stroma. Plastid, chloroplast thylakoid membrane; Peripheral membrane protein; Stromal side
  Function: May play a key role in regulating the relative amounts of cyclic and non-cyclic electron flow to meet the demands of the plant for ATP and reducing power.
  Evidence for the pathway: curator inference
